atp5meb (ZFIN:ZDB-GENE-051130-1)
Organism: Danio rerio
Type: Gene Ontology causal activity model

Annotated activities:
- atp5meb acts causally upstream of or within response to hypoxia [PMID 15994372]